2-(Biaryl)carbapenems
KEGG compound C12019

Properties:
- Formula: C21H19NO4
- Exact mass: 349.1314
- Mol weight: 349.3799

Cross-references:
- PubChem: 14176
- ChEBI: 29470
- NIKKAJI: J2.779.958B
